CytokineR;IG;Type1
Organism: Homo sapiens
Source: Surfaceome, subclasses

Members (40):
1. CNTFR, CSF2RA, CSF2RB, CSF3R, EPOR, GHR, IL11RA, IL12RB1, IL12RB2, IL13RA1, IL13RA2, IL15RA, IL18R1, IL18RAP, IL1R1, IL1R2, IL1RAP, IL1RAPL1, IL1RAPL2, IL1RL1, IL1RL2, IL21R, IL23R, IL2RA, IL2RB, IL2RG, IL31RA, IL3RA, IL4R, IL5RA, IL6R, IL6ST, IL7R, IL9R, LEPR, LIFR, MPL, OSMR, PRLR, SIGIRR